Organism: Halobacterium salinarum (strain ATCC 700922 / JCM 11081 / NRC-1) (Halobacterium halobium)

Sub-pathway: dimethylallyl diphosphate from isopentenyl diphosphate
Step 1 of 1: Isopentenyl-diphosphate Delta-isomerase, gene idi (VNG_1818G), UniProt Q9HP40, EC 5.3.3.2
  isopentenyl diphosphate = dimethylallyl diphosphate [RHEA:23284]
  Cofactors: Mg(2+), Mn(2+)
  Location: Cytoplasm
  Function: Catalyzes the 1,3-allylic rearrangement of the homoallylic substrate isopentenyl (IPP) to its highly electrophilic allylic isomer, dimethylallyl diphosphate (DMAPP).
  Evidence for the pathway: by sequence model

Pathway: dimethylallyl diphosphate biosynthesis (isoprenoid biosynthesis) in Halobacterium salinarum (strain ATCC 700922 / JCM 11081 / NRC-1) (Halobacterium halobium).
